FOSL1: pathway-derived functional interactions
Reactome functional interaction network. Organism: Homo sapiens.

- FOSL1 acts on [activation, same complex, shared input] TXLNG.
- FOSL1 acts on [expression control] ABL1, BAZ2A, CAPNS1, COL6A1, COMT, CRKL, CSRNP1, DDAH2, EBI3, ECE1, EDN1, ENO1, ETV4, HIRA, HK1, HMGA1, IL1RN, KLF1, LYL1, LYZ, MAPK1, MED15, PRAME, PRMT1, PXK, SERPIND1, THAP7, TNFAIP3, UBE2L3, WWC2, ZNF280A, ZNF280B, ZNF595, ZNF646, ZNF668, ZNF718.
- FOSL1 inhibits (-) [inhibition, same complex, shared input] JUNB.
- FOSL1 inhibits (-) and is acted on by [expression control, inhibition, same complex, shared input] JUN.
- FOSL1 is acted on by [activation, expression control] FOS.
- FOSL1 is acted on by [expression control, same complex, shared input] JUND, SP1.
- FOSL1 is acted on by [expression control, same reaction] SRF.
- FOSL1 is acted on by [expression control] BCL3, ETS1, ETS2.
- FOSL1 is functionally linked, without direction, to [same complex, shared input] EP300, NFATC1, NFATC2, NFATC3, USF2.
- FOSL1 is functionally linked, without direction, to [same reaction] CREB1, EGR1, EGR2, EGR3, MEF2D.